Causal activity model. Organism: Drosophila melanogaster.

1. glutamate-cysteine ligase regulator activity, enabled by Gclm [direct assay: PMID 12954617]
   occurs in: cytosol [PMID 19036725]
   part of: glutathione biosynthetic process [PMID 12954617]
   directly positively regulates (+) step 2 (Gclc glutamate-cysteine ligase activity) [direct assay: PMID 12954617]

2. glutamate-cysteine ligase activity, enabled by Gclc [direct assay: PMID 11698394]
   L-cysteine zwitterion + L-glutamate(1-) => L-gamma-glutamyl-L-cysteinate(1-) [PMID 11698394]
   occurs in: cytosol [PMID 19036725]
   part of: glutathione biosynthetic process [PMID 11698394]

3. glutathione synthase activity, enabled by Gss2 [sequence similarity: GO_REF:0000024]
   L-gamma-glutamyl-L-cysteinate(1-) + glycine zwitterion => glutathionate(1-) [GO_REF:0000024]
   occurs in: cytosol [GO_REF:0000111]
   part of: glutathione biosynthetic process [GO_REF:0000024]

Gene products: Gclc, Gclm, Gss2

Model: Glutathione biosynthesis (Dmel)
a gene duplication has given rise to 2 identical glutathione synthase genes Gss1 and Gss2 (In UniProt mapped to 1 gene centric ID)